MNXR135891: Lysophospholipase L2 (2-acylglycerophosphoglycerol, n-C18:1)

Reaction: sn-glycero-3-phospho-(1'-rac-glycerol) (MNXM1106891) + octadecenoate (MNXM65309) = 2-Acyl-sn-glycero-3-phosphoglycerol octadec-11-enoyl (MNXM146500) + H2O (WATER)
Not balanced or not checked.
Compounds:
- sn-glycero-3-phospho-(1'-rac-glycerol) (MNXM1106891; chebi:84515), C6H14O8P, charge -1, SMILES O=P([O-])(OCC(O)CO)OC[C@H](O)CO
- octadecenoate (MNXM65309; chebi:78049), CO2*, charge -1, SMILES [*]C(=O)[O-]
- 2-Acyl-sn-glycero-3-phosphoglycerol octadec-11-enoyl (MNXM146500; seedM:cpd15349)
- H2O (WATER; mnx:WATER), H2O, charge 0, SMILES [H]O[H]
EC numbers: 3.1.1.5 (lysophospholipase)

The same reaction in each source database:
- ModelSEED rxn08851 (Lysophospholipase L2 (2-acylglycerophosphoglycerol, n-C18:1); LPLIPAL2G181): H2O + 2-Acyl-sn-glycero-3-phosphoglycerol octadec-11-enoyl = H+ + Glycerophosphoglycerol + octadecenoate
